Caption: Proposed model for the regulation of the UPR signaling pathways in the EBV lytic cycle. There are two possibilities to explain activation of the ATF6-mediated pathway, but not the PERK- and IRE1-mediated pathways in the viral lytic cycle. In regard to the first possibility (Model 1), the BMLF1 protein is the only viral factor responsible for the regulation of UPR signaling cascades (e.g., ATF6 activation and GRP78 upregulation). The sustained high-level GRP78 expression may subsequently help to maintain PERK and IRE1 in their inactive states. As for the second possibility (Model 2), besides BMLF1, some as-yet-unidentified viral proteins may be required to modulate UPR signaling pathways (e.g., inhibition of the PERK- or IRE1-mediated signaling) to favor the viral lytic cycle. Solid black lines with arrows, well-known pathways; green lines with arrows, the findings of this study; dashed lines, possible pathways proposed.
Paper: The Epstein-Barr Virus Lytic Protein BMLF1 Induces Upregulation of GRP78 Expression through ATF6 Activation. Lee-Wen Chen, et al. Int J Mol Sci. 2021 Apr;22(8):4024. PMC8070695, F10
Pathway figure: Proposed model for the regulation of the UPR signaling pathways in the EBV lytic cycle
